Alternative NF-kappaB pathway
Source: NCI Pathway Interaction Database, through Pathway Commons. Organism: Homo sapiens.
The pairs below are inferred automatically from reactions and complexes. Any citations are for those, not for the pair itself.

Network:
BTRC changes the state of NFKB2 [PMID 10713156, 10772955, 11483504, 11994270, 14676825, 14990998 and 2 more]; RELB [PMID 11994270, 14676825, 15140882, 15677466].
CHUK changes the state of NFKB2 [PMID 10713156, 10723127, 10772955, 11239468, 11483504, 11687592 and 22 more]; RELB [PMID 11239468, 11687592, 15140882, 25267645].
MAP3K14 changes the state of CHUK [PMID 9244310, 9520446, 10195894, 11239468, 11520989, 12409308 and 35 more]; NFKB2 [PMID 10713156, 10772955, 11239468, 11483504, 11687592, 14676825 and 8 more]; RELB [PMID 11239468, 11687592, 15140882].
CHUK controls phosphorylation of NFKB2 [PMID 11239468, 11687592, 15140882, 15310758, 18617892, 22388891 and 5 more].
MAP3K14 controls phosphorylation of CHUK [PMID 9520446, 10195894, 11239468, 12409308, 12556537, 15128824 and 31 more]; NFKB2 [PMID 11239468, 11687592, 15140882, 15310758, 18617892, 22388891 and 2 more].
Found in complexes with one another: NFKB1, RELB [PMID 14743216, 15782119].
Found in complexes with one another: NFKB2, RELB [PMID 14743216, 15782119].

Genes (6): BTRC, CHUK, MAP3K14, NFKB1, NFKB2, RELB